Caption: De novo pyrimidine synthesis pathway. OMP- orotidine 5’-monophosphate; UMP- uridine 5’-monophosphate; DHOase- dihydroorotase; DHODH- dihydroorotase dehydrogenase; ORPT- orotate phosphoribosyltransferase; OMPD- orotidine 5’-phosphate decarboxylase.
Paper: Development of a biomarker to monitor target engagement after treatment with dihydroorotate dehydrogenase inhibitors. Michael A. Pontikos, et al. Biochem Pharmacol. ;204:115237-115237. PMC9547971, F1
Pathway figure: Development of a biomarker to monitor target engagement after treatment with dihydroorotate dehydrogenase inhibitors
